D-arabinose degradation II

Organism: Escherichia coli K-12 MG1655
Source: EcoCyc 27.1

Identifier: DARABCATK12-PWY
Synonyms: D-arabinose catabolism
Pathway class: D-arabinose Degradation
Linked pathways: D-arabinopyranose -> fucose:H+ symporter; glycolate -> glycolate and glyoxylate degradation I; glycerone phosphate -> glycolysis I (from glucose 6-phosphate)
Evidence: experimental

Summary:
E. coli K-12 uses the enzymes of the L-fucose degradation I pathway for utilization of D-arabinose. Expression of the enzymes in this pathway is normally induced by L-fucose and not by D-arabinose; thus, wild-type E. coli K-12 can not use D-arabinose as a sole source of carbon and energy without prior induction by growth on L-fucose [PMID 4928018]. Growth on D-arabinose requires a mutation in the transcriptional regulator FucR [PMID 3100814].

D-arabinose is metabolized yielding dihydroxy-acetone phosphate, an intermediate of glycolysis, which thereby enters central metabolism, and glycolaldehyde. Glycolaldehyde may be further catabolized to glycolate [PMID 4928018].

E. coli B uses a different pathway to catabolize D-arabinose; see D-arabinose degradation II.

Review: Mayer, C. and E. Boos, Hexose/Pentose and Hexitol/Pentitol Metabolism. EcoSal Module 3.4.1

Reaction steps:
1. D-arabinopyranose <=> D-ribulose (EC 5.3.1.3; DARABISOM-RXN)
   enzyme: D-arabinose isomerase, encoded by fucI (b2802); cofactors: Mn2+; inhibited by Cd2+, L-arabitol, galactitol, ribitol; Km D-arabinopyranose 280000 µM; evidence: experimental, PMID 4928018, 4632320
2. D-ribulose + ATP => H+ + D-ribulose 1-phosphate + ADP (EC 2.7.1.51; DARABKIN-RXN)
   enzyme: D-ribulokinase, encoded by fucK (b2803); cofactors: Mg2+; Km D-ribulose 730 µM, ATP 550 µM; evidence: experimental, PMID 4323967. Note: Phosphorylation of L-fuculose is twice as efficient as phosphorylation of D-ribulose. The Km for Mg2+ is 730 µM [PMID 4323967].
3. D-ribulose 1-phosphate <=> glycolaldehyde + glycerone phosphate (EC 4.1.2.17; DARABALDOL-RXN)
   enzyme: D-ribulose-phosphate aldolase, encoded by fucA (b2800); cofactors: Zn2+; inhibited by phosphoglycolohydroxamate; evidence: experimental, PMID 4928018. Note: The relative rate of the enzymatic activity with glycolaldehyde as the substrate is 59% of that with lactaldehyde.
4. H2O + NAD+ + glycolaldehyde => 2 H+ + NADH + glycolate (EC 1.2.1.21; GLYCOLALD-DEHYDROG-RXN)
   enzyme: glycolaldehyde dehydrogenase, encoded by aldA (b1415); inhibited by Zn2+, glycolaldehyde; Km 1-propanal 240 µM, glycolaldehyde 140 µM, 1-propanal 250 µM, NAD+ 40 µM, NAD+ 280 µM, glycolaldehyde 380 µM; kcat 1-propanal 1.8 /s, glycolaldehyde 18.3333 /s; evidence: experimental, PMID 6336729, 6345530, 3308886, 16731973, 18218709. Note: Kinetic data was also measured by [PMID 16731973].

Genes (4): fucI, fucK, fucA, aldA
